MNXR95786: Allophanate hydrolase

Reaction: urea-1-carboxylate + 3 H(+) + H2O = 2 CO2 + 2 NH4(+)
Mass and charge balanced.
Compounds:
- urea-1-carboxylate (MNXM1122; chebi:15832), C2H3N2O3, charge -1, SMILES NC(=O)NC(=O)[O-]
- H(+) (MNXM1; mnx:PROTON), H, charge 1, SMILES [H+]
- H2O (WATER; mnx:WATER), H2O, charge 0, SMILES [H]O[H]
- CO2 (MNXM13; chebi:16526), CO2, charge 0, SMILES O=C=O
- NH4(+) (MNXM729302; chebi:28938), H4N, charge 1, SMILES [H][N+]([H])([H])[H]
EC numbers: 3.5.1.54 (allophanate hydrolase)

The same reaction in each source database:
- BiGG ALPHNH (Allophanate hydrolase): 2 CO2 CO2 + 2 Ammonium = 3 H+ + H2O H2O + Allophanate C2H3N2O3
- BiGG ALPHm (Allophanate hydrolase, mitochondria): 2 CO2 CO2 + 2 Ammonium = H2O H2O + 3 H+ + Allophanate C2H3N2O3
- KEGG R00005 (urea-1-carboxylate amidohydrolase): Urea-1-carboxylate + H2O <=> 2 CO2 + 2 Ammonia
- MetaCyc ALLOPHANATE-HYDROLASE-RXN: urea-1-carboxylate + H2O + 3 H+ => 2 CO2 + 2 ammonium
- Rhea 19029: urea-1-carboxylate + H2O + 3 H(+) = 2 NH4(+) + 2 CO2
- ModelSEED rxn00002 (urea-1-carboxylate amidohydrolase; Allophanate hydrolase; AtzF; R00005; TrzF; Urea-1-carboxylate amidohydrolase; allophanate hydrolase; allophanate lyase): H2O + 3 H+ + Allophanate = 2 CO2 + 2 NH3
- ModelSEED rxn30346 (allophanate hydrolase; ALPHNH; Allophanate hydrolase; AtzF; TrzF; Urea-1-carboxylate amidohydrolase; allophanate lyase; urea-1-carboxylate amidohydrolase): H2O + 3 H+ + Allophanate = 2 CO2 + 2 NH3
- ModelSEED rxn35525 (allophanate hydrolase, mitochondria; Allophanate hydrolase; AtzF; R_ALPHm; TrzF; Urea-1-carboxylate amidohydrolase; allophanate hydrolase; allophanate lyase; urea-1-carboxylate amidohydrolase): H2O + 3 H+ + Allophanate = 2 CO2 + 2 NH3
- VMH ALPHNH: 3 h + Water + Allophanate => 2 Ammonium + 2 Carbon dioxide
